Integrative analysis to explore the biological association between environmental skin diseases and ambient particulate matter
Integrative analysis to explore the biological association between environmental skin diseases and ambient particulate matter. Hyun Soo Kim, et al. Sci Rep. 2022;12:9750. PMC9192598, F2

Potential biological signaling networks involved with PM-induced skin diseases predicted from the public data-based analysis. Direct biological interaction among the identified genes related to PM-induced skin diseases. (a) Biological functions of the genes predicted to be altered by signaling networks were analyzed using Pathway Studio. The predicted functions are presented as a “functional class” in the pathway. (b) Cellular processes predicted to be affected by signaling networks among the identified genes were analyzed using Pathway Studio. The descriptions of the schematic symbols are located to the left of each figure.

Candidate Homo sapiens genes, from OCR of the figure and alias matching: STK4, NDRG1, IFI16, MT1F, EGR1, SOX9, CXCL1, CFB, COCH, BIRC3, IL6, JUN, MAP3K20, AKAP13, TFPI, MMP1, SERPINE1, IGFBP3, ABCA1, MMP9, ITGA2, PLAU, ANGPTL4, GBP1, THBS2, AKAP12, S100A9, MYH10
